RHEA:32291: phosphoethanolamine + 3 S-adenosyl-L-methionine = phosphocholine + 3 S-adenosyl-L-homocysteine + 3 H(+)

Left side:
- phosphoethanolamine [O-phosphonatoethanaminium(1−)]: CHEBI:58190; formula C2H7NO4P, charge -1; SMILES [NH3+]CCOP(=O)([O-])[O-]
- 3 x S-adenosyl-L-methionine [S-adenosyl-L-methionine zwitterion]: CHEBI:59789; formula C15H23N6O5S, charge 1; SMILES C[S+](CC[C@H]([NH3+])C(=O)[O-])C[C@H]1O[C@@H](n2cnc3c(N)ncnc32)[C@H](O)[C@@H]1O
Right side:
- phosphocholine [choline phosphate(1−)]: CHEBI:295975; formula C5H13NO4P, charge -1; SMILES C[N+](C)(C)CCOP(=O)([O-])[O-]
- 3 x S-adenosyl-L-homocysteine [S-adenosyl-L-homocysteine zwitterion]: CHEBI:57856; formula C14H20N6O5S, charge 0; SMILES Nc1ncnc2c1ncn2[C@@H]1O[C@H](CSCC[C@H]([NH3+])C(=O)[O-])[C@@H](O)[C@H]1O
- 3 x H(+) [hydron]: CHEBI:15378; formula H, charge 1; SMILES [H+]
Reaction SMILES (left to right): [NH3+]CCOP(=O)([O-])[O-].C[S+](CC[C@H]([NH3+])C(=O)[O-])C[C@H]1O[C@@H](N2C=NC3=C2N=CN=C3N)[C@H](O)[C@@H]1O.C[S+](CC[C@H]([NH3+])C(=O)[O-])C[C@H]1O[C@@H](N2C=NC3=C2N=CN=C3N)[C@H](O)[C@@H]1O.C[S+](CC[C@H]([NH3+])C(=O)[O-])C[C@H]1O[C@@H](N2C=NC3=C2N=CN=C3N)[C@H](O)[C@@H]1O>>C[N+](C)(C)CCOP(=O)([O-])[O-].NC1=NC=NC2=C1N=CN2[C@@H]1O[C@H](CSCC[C@H]([NH3+])C(=O)[O-])[C@@H](O)[C@H]1O.NC1=NC=NC2=C1N=CN2[C@@H]1O[C@H](CSCC[C@H]([NH3+])C(=O)[O-])[C@@H](O)[C@H]1O.NC1=NC=NC2=C1N=CN2[C@@H]1O[C@H](CSCC[C@H]([NH3+])C(=O)[O-])[C@@H](O)[C@H]1O.[H+].[H+].[H+]
Status: approved, chemically balanced.
